PhsR regulon
Shewanella amazonensis SB2B, RegPrecise 3

Biological process: Thiosulfate reduction
Effector: Thiosulfate
Regulator family: LuxR
Regulator locus tag: Sama_3183
Regulog: PhsR - Shewanellaceae
Regulator type: Transcription factor
Regulation mode: activator
Size: 3 genes in 1 operons
Method: comparative genomics reconstruction; positions are relative to the first gene's start codon

Regulated operons:
- phsA-phsB-phsC. Site: CGCTATGTGGTTTTCCACAATATC at -135 (score 6.1). Genes: phsA (Sama_3177): Thiosulfate reductase precursor (EC 1.-.-.-); phsB (Sama_3176): Thiosulfate reductase electron transport protein phsB; phsC (Sama_3175): Thiosulfate reductase cytochrome B subunit.
